Reaction: Cholesterol-Ester-6,9-Octa (MNXM1092250) + CoA (MNXM727276) = cholesterol (MNXM726122) + (9Z,12Z)-octadecadienoyl-CoA (MNXM735506)
Not balanced or not checked.
Compounds:
- Cholesterol-Ester-6,9-Octa (MNXM1092250; biggM:M01474)
- CoA (MNXM727276; chebi:57287), C21H32N7O16P3S, charge -4, SMILES CC(C)(COP(=O)([O-])OP(=O)([O-])OC[C@H]1O[C@@H](N2C=NC3=C2N=CN=C3N)[C@H](O)[C@@H]1OP(=O)([O-])[O-])[C@@H](O)C(=O)NCCC(=O)NCCS
- cholesterol (MNXM726122; chebi:16113), C27H46O, charge 0, SMILES CC(C)CCC[C@@H](C)[C@H]1CC[C@H]2[C@@H]3CC=C4C[C@@H](O)CC[C@]4(C)[C@H]3CC[C@]12C
- (9Z,12Z)-octadecadienoyl-CoA (MNXM735506; chebi:57383), C39H62N7O17P3S, charge -4, SMILES CCCCC/C=C\C/C=C\CCCCCCCC(=O)SCCNC(=O)CCNC(=O)[C@H](O)C(C)(C)COP(=O)([O-])OP(=O)([O-])OC[C@H]1O[C@@H](N2C=NC3=C2N=CN=C3N)[C@H](O)[C@@H]1OP(=O)([O-])[O-]

The same reaction in each source database:
- BiGG: Coenzyme A + Cholesterol-Ester-6,9-Octa = Chsterol c + Linoelaidyl coenzyme A

Names: Acyl Coenzyme A:Cholesterol O-Acyltransferase

Source identifiers: BiGG HMR_3644
MetaNetX MNXR158733
